Pathway figure: Salmonella virulence island 2-related facrors and pyroptosis
Paper: Pyroptosis regulation by Salmonella effectors. Yuan Meng, et al. Front Immunol. 2024;15(NA). PMC11538000, F2
Text mining of the figure suggests these Homo sapiens genes: CHUK, IKBKB, IKBKG, IKBKE, TBK1, NFKBIA, NFKB1, NLRP3, GSDMD, IL18, IL1A, IL1B

Caption: Salmonella virulence island 2-related facrors and pyroptosis. SseL inhibits the expression of the NLRP3 inflammasome and caspase-1 in RAW 264.7 cells and BMDMs by inhibiting the NF- κB signaling pathway
